Polyprenyl Metabolism in Synechocystis sp. PCC 6803
Subsystem of iSynCJ816, a genome-scale metabolic model of Synechocystis sp. PCC 6803. It holds 2 reactions and 1 gene.
The model file names no subsystems; reactions are grouped by the subsystem or pathway that their identifiers have in BiGG, VMH, KEGG or MetaCyc, so a group may be only a fragment of its pathway.

1. Decaprenyl synthase, EC 2.5.1.91
   Farnesyl diphosphate + 7 Isopentenyl diphosphate → All trans Decaprenyl diphosphate + 7 Diphosphate  (cytosol)
   Genes: SGL_RS16700

2. Undecaprenyl-diphosphate synthase
   All trans Decaprenyl diphosphate + Isopentenyl diphosphate → Diphosphate + Undecaprenyl diphosphate  (cytosol)
   Genes: SGL_RS16700